Organism: Nitrosococcus oceani (strain ATCC 19707 / BCRC 17464 / JCM 30415 / NCIMB 11848 / C-107)

Sub-pathway: L-histidine from 5-phospho-alpha-D-ribose 1-diphosphate
Step 1 of 9: ATP phosphoribosyltransferase, gene hisG (Noc_2779), UniProt Q3J7H0, EC 2.4.2.17
  1-(5-phospho-beta-D-ribosyl)-ATP + diphosphate = 5-phospho-alpha-D-ribose 1-diphosphate + ATP [RHEA:18473]
  Location: Cytoplasm
  Function: Catalyzes the condensation of ATP and 5-phosphoribose 1-diphosphate to form N'-(5'-phosphoribosyl)-ATP (PR-ATP). Has a crucial role in the pathway because the rate of histidine biosynthesis seems to be controlled primarily by regulation of HisG enzymatic activity.
  Evidence for the pathway: by sequence model
Step 1 of 9: ATP phosphoribosyltransferase regulatory subunit, gene hisZ (Noc_2586), UniProt Q3J807
  Location: Cytoplasm
  Function: Required for the first step of histidine biosynthesis. May allow the feedback regulation of ATP phosphoribosyltransferase activity by histidine.
  Evidence for the pathway: by sequence model
Step 2 of 9: Phosphoribosyl-ATP pyrophosphatase, gene hisE (Noc_3056), UniProt Q3J6P9, EC 3.6.1.31
  1-(5-phospho-beta-D-ribosyl)-ATP + H2O = 1-(5-phospho-beta-D-ribosyl)-5'-AMP + diphosphate + H(+) [RHEA:22828]
  Location: Cytoplasm
  Evidence for the pathway: by sequence model
Step 3 of 9: Phosphoribosyl-AMP cyclohydrolase, gene hisI (Noc_3055), UniProt Q3J6Q0, EC 3.5.4.19
  1-(5-phospho-beta-D-ribosyl)-5'-AMP + H2O = 1-(5-phospho-beta-D-ribosyl)-5-[(5-phospho-beta-D-ribosylamino)methylideneamino]imidazole-4-carboxamide [RHEA:20049]
  Cofactors: Mg(2+), Zn(2+)
  Location: Cytoplasm
  Evidence for the pathway: by sequence model
Step 4 of 9: 1-(5-phosphoribosyl)-5-[(5-phosphoribosylamino)methylideneamino] imidazole-4-carboxamide isomerase, gene hisA (Noc_3053), UniProt Q3J6Q2, EC 5.3.1.16
  1-(5-phospho-beta-D-ribosyl)-5-[(5-phospho-beta-D-ribosylamino)methylideneamino]imidazole-4-carboxamide = 5-[(5-phospho-1-deoxy-D-ribulos-1-ylimino)methylamino]-1-(5-phospho-beta-D-ribosyl)imidazole-4-carboxamide [RHEA:15469]
  Location: Cytoplasm
  Evidence for the pathway: by sequence model
Step 5 of 9: Imidazole glycerol phosphate synthase subunit HisF, gene hisF (Noc_3054), UniProt Q3J6Q1, EC 4.3.2.10
  5-[(5-phospho-1-deoxy-D-ribulos-1-ylimino)methylamino]-1-(5-phospho-beta-D-ribosyl)imidazole-4-carboxamide + L-glutamine = D-erythro-1-(imidazol-4-yl)glycerol 3-phosphate + 5-amino-1-(5-phospho-beta-D-ribosyl)imidazole-4-carboxamide + L-glutamate + H(+) [RHEA:24793]
  Location: Cytoplasm
  Function: IGPS catalyzes the conversion of PRFAR and glutamine to IGP, AICAR and glutamate. The HisF subunit catalyzes the cyclization activity that produces IGP and AICAR from PRFAR using the ammonia provided by the HisH subunit.
  Evidence for the pathway: by sequence model
Step 5 of 9: Imidazole glycerol phosphate synthase subunit HisH, gene hisH (Noc_3052), UniProt Q3J6Q3, EC 4.3.2.10, 3.5.1.2
  5-[(5-phospho-1-deoxy-D-ribulos-1-ylimino)methylamino]-1-(5-phospho-beta-D-ribosyl)imidazole-4-carboxamide + L-glutamine = D-erythro-1-(imidazol-4-yl)glycerol 3-phosphate + 5-amino-1-(5-phospho-beta-D-ribosyl)imidazole-4-carboxamide + L-glutamate + H(+) [RHEA:24793]
  L-glutamine + H2O = L-glutamate + NH4(+) [RHEA:15889]
  Location: Cytoplasm
  Evidence for the pathway: by sequence model
Step 6 of 9: Imidazoleglycerol-phosphate dehydratase, gene hisB (Noc_3051), UniProt Q3J6Q4, EC 4.2.1.19
  D-erythro-1-(imidazol-4-yl)glycerol 3-phosphate = 3-(imidazol-4-yl)-2-oxopropyl phosphate + H2O [RHEA:11040]
  Location: Cytoplasm
  Evidence for the pathway: by sequence model
Step 7 of 9: Histidinol-phosphate aminotransferase 1, gene hisC1 (Noc_0175), UniProt Q3JEN8, EC 2.6.1.9
  L-histidinol phosphate + 2-oxoglutarate = 3-(imidazol-4-yl)-2-oxopropyl phosphate + L-glutamate [RHEA:23744]
  Cofactors: pyridoxal 5'-phosphate
  Evidence for the pathway: by sequence model
Step 7 of 9: Histidinol-phosphate aminotransferase 2, gene hisC2 (Noc_2777), UniProt Q3J7H2, EC 2.6.1.9
  L-histidinol phosphate + 2-oxoglutarate = 3-(imidazol-4-yl)-2-oxopropyl phosphate + L-glutamate [RHEA:23744]
  Cofactors: pyridoxal 5'-phosphate
  Evidence for the pathway: by sequence model
Step 9 of 9: Histidinol dehydrogenase, gene hisD (Noc_2778), UniProt Q3J7H1, EC 1.1.1.23
  L-histidinol + 2 NAD(+) + H2O = L-histidine + 2 NADH + 3 H(+) [RHEA:20641]
  Cofactors: Zn(2+)
  Evidence for the pathway: by sequence model

Pathway: L-histidine biosynthesis (amino-acid biosynthesis) in Nitrosococcus oceani (strain ATCC 19707 / BCRC 17464 / JCM 30415 / NCIMB 11848 / C-107).
